Ortholog: galactan 5-O-arabinofuranosyltransferase
KEGG ortholog K13686
Symbol: aftA
EC: 2.4.2.46

Pathways:
  Arabinogalactan biosynthesis - Mycobacterium (map00572)
  Metabolic pathways (map01100)

Functional classification:
  KEGG Orthology (KO) > Brite Hierarchies > Protein families: metabolism > Glycosyltransferases
  Enzymes > 2. Transferases > 2.4  Glycosyltransferases > 2.4.2  Pentosyltransferases > 2.4.2.46  galactan 5-O-arabinofuranosyltransferase
  Glycosyltransferases > Polysaccharide > Bacterial polysaccharide (excluding LPS)

Genes in model organisms:
  Mycobacterium tuberculosis H37Rv: aftA

Cross-references:
  CAZy: GT85

References:
  Alderwick LJ et al. Identification of a novel arabinofuranosyltransferase (AftA) involved in cell wall arabinan biosynthesis in Mycobacterium tuberculosis. J Biol Chem 281:15653-61 (2006) doi:10.1074/jbc.M600045200
